Pathway figure: Autophagy pathway overview, with childhood-onset neurodegenerative diseases affecting the pathway either directly or indirectly highlighted in red font
Paper: Autophagy in Rare (NonLysosomal) Neurodegenerative Diseases. Malgorzata Zatyka, et al. J Mol Biol. 2020 Apr 3;432(8):2735-2753. PMC7232014, F1
Possible Homo sapiens genes, matched automatically to the figure's text: TSC2, RHEB, MTOR, ATG14, ATG13, ATG101, SPG11, GABARAP, SNX14

Caption: Autophagy pathway overview, with childhood-onset neurodegenerative diseases affecting the pathway either directly or indirectly highlighted in red font. Signals that activate the autophagic process (initiation) in response to stress are mediated via mTOR and AMPK pathways and colocalise at the UNC51-like kinase (ULK)1 complex. This complex consists of ULK1, autophagy-related protein 13 (ATG13), RB1-inducible coiled-coil protein 1 (FIP200), and ATG101. This complex then initiates phagophore nucleation by the phosphorylation of proteins in the PI3KC3/VPS34 complex (class III PI3 kinase PI3KC3 also known as vacuolar protein sorting 34 (VPS34), Beclin 1, ATG14, activating molecule in Beclin 1-regulated autophagy protein 1 (AMBRA1) and general vesicular transport factor (p115)). The next step is the activation of phosphatidylinositol-3-phosphate (PI3P) generation at an endoplasmic reticulum structure (Omegasome). PI3P interacts with the effector proteins WD repeat domain phosphoinositide-interacting protein (WIPI1 and 2) and zinc-finger FYVE domain-containing protein 1 (DFCP1), recruiting them to the omegasome via interaction with their PI3P-binding domains. WIPI2 interacts with the ATG12-ATG5-ATG16L1 complex. This complex facilitates ATG3-mediated conjugation of ATG8 proteins, such as microtubule-associated protein light chain 3 (LC3) proteins and gamma-aminobutyric acid receptor-associated proteins (GABARAPS) to membrane-resident phosphatidylethanoloamine (PE). This leads to the formation of lipidated forms that can bind to membranes. ATG8s attract additional proteins in the autophagy pathway containing LC3-interacting regions (LIR). They are required for membrane extension and sealing of the phagophore membrane to create the autophagosome. ATG9-containing vesicles mediate the delivery of some of these membranes. The sealing of the membrane produces the autophagosome. The next step is the removal of the ATG proteins, followed by fusion with lysosomes. Lysosomes contain acid hydrolases, which break down the autophagic cargo, allowing rescued nutrients to be returned to the cytoplasm. TSC, tuberous sclerosis complex; MPAN, mitochondrial membrane protein-associated neurodegeneration; HSP, hereditary spastic paraplegia; NBIA, neurodegeneration with brain iron accumulation. Inhibitory phosphorylation events shown as ‘P’ encircled, in yellow/light gray, activating phosphorylation events shown in red/dark gray.
